Rgs4 (MGI:MGI:108409)
GO-CAM causal activity model. Organism: Mus musculus.

Annotated activities:
- Rgs4 has GTPase activator activity [PMID 11342430]
- Rgs4 acts causally upstream of or within G protein-coupled receptor signaling pathway [PMID 11342430]
Other statements:
- Rgs4 (located in cytoplasm) [PMID 11342430]